purine deoxyribonucleosides salvage
Source: HumanCyc, through Pathway Commons. Organism: Homo sapiens.
Pathway Commons derived these pairs by rule from the database's reactions. Any PMIDs belong to those reactions, and may not test the pair.

Network:
- Each of dGDP(3-), dGTP(4-) affects DGUOK [PMID 6295492, 8692979, 8706825].
- AK5 catalyses a step that precedes the step catalysed by NME1, NME2 [PMID 9434148, 9924799, 10215863]; NME2P1 [PMID 10215863]; NME3, NME5, NME6, NME7 [PMID 9434148, 10215863]; NME4 [PMID 9098850, 9434148, 10215863].
- DCK catalyses a step that precedes the step catalysed by AK5 [PMID 3030413, 10215863]; GUK1 [PMID 3030413, 8663313].
- DGUOK catalyses a step that precedes the step catalysed by AK5 [PMID 6295492, 8692979, 8706825, 10215863]; GUK1 [PMID 6295492, 8663313, 8692979].
- GUK1 catalyses a step that precedes the step catalysed by NME1, NME2 [PMID 197968, 211390, 8663313, 9924799, 17277075, 20216118]; NME2P1, NME3, NME5, NME6, NME7 [PMID 8663313]; NME4 [PMID 8663313, 9098850].
- 2'-deoxyguanosine is consumed under control of DCK [PMID 2539852, 2844225, 3030413, 9804782]; DGUOK [PMID 2845866, 6295492, 8692979, 11427893].
- 2'-deoxyadenosine is consumed under control of DCK [PMID 2539852, 2844225, 3030413, 9804782]; DGUOK [PMID 2845866, 6295492, 8692979, 8706825, 11427893].
- dADP(3-) is consumed under control of NME1, NME2 [PMID 1851158, 3026468, 7050910, 9488696, 9924799, 11277919 and 2 more]; NME2P1, NME3, NME5, NME6, NME7; NME4 [PMID 3026468, 9098850, 9099850, 9488696, 10799505, 18635542].
- 2'-deoxyguanosine 5'-monophosphate(2-) is consumed under control of GUK1 [PMID 8663313].
- 2'-deoxyadenosine 5'-monophosphate(2-) is consumed under control of AK5 [PMID 10215863, 21080915, 23416111].
- dGDP(3-) is consumed under control of NME1, NME2 [PMID 1851158, 7050910, 9488696, 9924799, 11277919, 12972261 and 1 more]; NME2P1, NME3, NME5, NME6, NME7; NME4 [PMID 9098850, 9099850, 9488696, 10799505, 18635542].
- 2'-deoxyguanosine is used to produce 2'-deoxyguanosine 5'-monophosphate(2-) [PMID 2539852, 2844225, 2845866, 8692979, 9804782, 11427893 and 2 more].
- 2'-deoxyadenosine is used to produce 2'-deoxyadenosine 5'-monophosphate(2-) [PMID 227870, 2539852, 2844225, 2845866, 2999129, 6281270 and 5 more].
- dADP(3-) is used to produce dATP(4-) [PMID 1009117, 1851158, 3026468, 7050910, 7154942, 8024690 and 10 more].
- 2'-deoxyguanosine 5'-monophosphate(2-) is used to produce dGDP(3-) [PMID 177353, 211390, 6248551, 8663313].
- 2'-deoxyadenosine 5'-monophosphate(2-) is used to produce dADP(3-) [PMID 211388, 2542324, 10215863, 11768308, 15630091, 19766732 and 2 more].
- dGDP(3-) is used to produce dGTP(4-) [PMID 1851158, 9488696, 10799505, 11277919, 12972261, 13211603 and 1 more].
- AK5 controls production of dADP(3-) [PMID 10215863, 21080915, 23416111].
- DCK controls production of 2'-deoxyadenosine 5'-monophosphate(2-), 2'-deoxyguanosine 5'-monophosphate(2-) [PMID 2539852, 2844225, 3030413, 9804782].
- DGUOK controls production of 2'-deoxyguanosine 5'-monophosphate(2-) [PMID 2845866, 6295492, 8692979, 11427893]; 2'-deoxyadenosine 5'-monophosphate(2-) [PMID 2845866, 6295492, 8692979, 8706825, 11427893].
- GUK1 controls production of dGDP(3-) [PMID 8663313].
- Each of NME1, NME2 controls production of dATP(4-) [PMID 1851158, 3026468, 7050910, 9488696, 9924799, 11277919 and 2 more]; dGTP(4-) [PMID 1851158, 9488696, 9924799, 11277919, 12972261, 13211603].
- Each of NME2P1, NME3, NME5, NME6, NME7 controls production of dATP(4-), dGTP(4-).
- NME4 controls production of dATP(4-) [PMID 3026468, 9098850, 9099850, 9488696, 10799505, 18635542]; dGTP(4-) [PMID 9098850, 9488696, 10799505, 18635542].
- Found in complexes with one another: NME1, NME2.

Genes (12): AK5, DCK, DGUOK, GUK1, NME1, NME2, NME2P1, NME3, NME4, NME5, NME6, NME7
Small molecules (8): 2'-deoxyadenosine; 2'-deoxyadenosine 5'-monophosphate(2-); 2'-deoxyguanosine; 2'-deoxyguanosine 5'-monophosphate(2-); dADP(3-); dATP(4-); dGDP(3-); dGTP(4-)